Network: Anterograde axonal/dendrite transport, Kinesin-1
KEGG network element N01859, Homo sapiens
Type: Reference

Definition:
(TRAK1/2) == (KIF5+KLC) == (TUBA+TUBB)

Steps:
1. (TRAK1/2) (TRAK1, TRAK2) forms a complex with (KIF5+KLC) ((KIF5A, KIF5B, KIF5C)+(KLC1, KLC2, KLC3, KLC4)).
2. (KIF5+KLC) forms a complex with (TUBA+TUBB) ((TUBA1A, TUBA1B, TUBA1C, TUBA3C, TUBA3D, TUBA3E, TUBA4A, TUBA8)+(TUBB, TUBB1, TUBB2A, TUBB2B, TUBB3, TUBB4A, TUBB4B, TUBB6, TUBB8)).

Genes:
* TRAK1; trafficking kinesin protein 1 (GeneID 22906)
* TRAK2; trafficking kinesin protein 2 (GeneID 66008)
* KIF5A; kinesin family member 5A (GeneID 3798)
* KIF5B; kinesin family member 5B (GeneID 3799)
* KIF5C; kinesin family member 5C (GeneID 3800)
* KLC1; kinesin light chain 1 (GeneID 3831)
* KLC2; kinesin light chain 2 (GeneID 64837)
* KLC3; kinesin light chain 3 (GeneID 147700)
* KLC4; kinesin light chain 4 (GeneID 89953)
* TUBA1A; tubulin alpha 1a (GeneID 7846)
* TUBA1B; tubulin alpha 1b (GeneID 10376)
* TUBA1C; tubulin alpha 1c (GeneID 84790)
* TUBA3C; tubulin alpha 3c (GeneID 7278)
* TUBA3D; tubulin alpha 3d (GeneID 113457)
* TUBA3E; tubulin alpha 3e (GeneID 112714)
* TUBA4A; tubulin alpha 4a (GeneID 7277)
* TUBA8; tubulin alpha 8 (GeneID 51807)
* TUBB; tubulin beta class I (GeneID 203068)
* TUBB1; tubulin beta 1 class VI (GeneID 81027)
* TUBB2A; tubulin beta 2A class IIa (GeneID 7280)
* TUBB2B; tubulin beta 2B class IIb (GeneID 347733)
* TUBB3; tubulin beta 3 class III (GeneID 10381)
* TUBB4A; tubulin beta 4A class IVa (GeneID 10382)
* TUBB4B; tubulin beta 4B class IVb (GeneID 10383)
* TUBB6; tubulin beta 6 class V (GeneID 84617)
* TUBB8; tubulin beta 8 class VIII (GeneID 347688)

Network maps:
* Cytoskeleton in neurons (nt06541)

References:
* Aiken J and Holzbaur ELF. Cytoskeletal regulation guides neuronal trafficking to effectively supply the synapse. Curr Biol 31:R633-R650 (2021) PMID:34033795
* Fan R and Lai KO. Understanding how kinesin motor proteins regulate postsynaptic function in neuron. FEBS J 289:2128-2144 (2022) PMID:34796656
* Hirokawa N et al. Molecular motors in neurons: transport mechanisms and roles in brain function, development, and disease. Neuron 68:610-38 (2010) PMID:21092854
